Data on one enzyme class from the literature (BRENDA)

Natural substrates and products:
- UDP-N-acetyl-alpha-D-mannosamine + 2 NAD+ + H2O -> UDP-N-acetyl-alpha-D-mannosaminuronate + 2 NADH + 2 H+; Bacillus licheniformis, Bacillus licheniformis CGMCC 2876 [Chen 2017]

Substrates and products:
- no substrate: UDP-glucose or N-acetyl-D-mannosamine; Methanococcus maripaludis [Namboori 2008]
- UDP-N-acetyl-alpha-D-mannosamine + 2 NAD+ + H2O -> UDP-N-acetyl-alpha-D-mannosaminuronate + 2 NADH + 2 H+ (enzyme is strictly specific for UDP-N-acetyl-mannosamine and NAD +); Escherichia coli [Kawamura 1982]
- UDP-N-acetyl-alpha-D-mannosamine + 2 NAD+ + H2O -> UDP-N-acetyl-alpha-D-mannosaminuronate + 2 NADH + 2 H+ (product: ratio of 1.95 NAD molecules consumed per UDP-N-acetyl-alpha-D-mannosaminuronate molecule produced, 4-electron oxidation); Methanococcus maripaludis [Namboori 2008]

Cofactors:
- no cofactor: NADP+; Methanococcus maripaludis [Namboori 2008]
- NAD+; Methanococcus maripaludis, Bacillus licheniformis [Namboori 2008, Chen 2017]

Metals and ions:
- salts or divalent cations are not required; Methanococcus maripaludis [Namboori 2008]
- K+ (activation at low UDP-N-acetylmannosamine concentrations); Escherichia coli [Kawamura 1982]

Activators (+):
- the presence of SH compounds is required for activity; Escherichia coli [Kawamura 1982]
- dithiothreitol (2 mM, maximum activation); Escherichia coli [Kawamura 1982]
- N-acetylglucosamine 1-phosphate (activation at low UDP-N-acetylmannosamine concentrations); Escherichia coli [Kawamura 1982]
- tris-(2-carboxyethyl)phosphine hydrochloride (1 mM, about 25% increase in activity); Methanococcus maripaludis [Namboori 2008]

Inhibitors (-):
- N-acetylglucosamine (1.3 mM, 50% inhibition); Methanococcus maripaludis [Namboori 2008]
- N-acetylmannosamine (0.07 mM, 50% inhibition); Methanococcus maripaludis [Namboori 2008]
- UDP (0.5 mM, 50% inhibition); Methanococcus maripaludis [Namboori 2008]
- UDP-glucose (0.6 mM, 50% inhibition); Methanococcus maripaludis [Namboori 2008]
- UTP (1 mM, 50% inhibition); Methanococcus maripaludis [Namboori 2008]

KM:
- 0.11 mM for UDP-N-acetyl-alpha-D-mannosamine (pH 10.0, 37°C, presence of 150 mM KCl); Escherichia coli [Kawamura 1982]
- 0.21 mM for NAD+ (pH 10.0, 37°C); Escherichia coli [Kawamura 1982]
- 0.22 mM for UDP-N-acetyl-alpha-D-mannosamine (pH 10.0, 37°C, presence of 1 mM N-acetylglucosamine 1-phosphate); Escherichia coli [Kawamura 1982]
- 0.38 mM for UDP-N-acetyl-alpha-D-mannosamine (pH 10.0, 37°C); Escherichia coli [Kawamura 1982]
- 0.57 mM for NAD+ (pH 8.5, 37°C); Methanococcus maripaludis [Namboori 2008]

kcat:
- 0.4 s-1 for NAD+ (pH 8.5, 37°C); Methanococcus maripaludis [Namboori 2008]

Function:
- evolution (Edwardsiella tarda strains can be grouped into two types of human isolates and diseased fish isolates based on distribution of the wecC gene, type III and type VI secretion system genes, the groups are broadly clustered into two major subpopulations: EdwGI and EdwGII. Edwardsiella tarda EdwGI is composed of strains mainly isolated from fish, such as the turbot, striped bass, and Japanese eel, represents a genotype of fish pathogens, and possesses virulence-associated gene clusters such as T3SS and T6SS. Edwardsiella tarda EdwGII contains strains isolated from human feces, nonpathogenic strains to fish, and environmental strains, and lacks some important virulence-associated gene clusters including T3SS and T6SS); Edwardsiella tarda [Suezawa 2016]
- malfunction (motility activity, including swarming and swimming, of the wecC mutant is weaker than that f the wild-type strain); Edwardsiella tarda [Suezawa 2016]
- metabolism (the enzyme is important for the synthesis of amino sugars and uronic acid and involved in the biosynthesis pathway for the production of polysaccharide bioflocculant, overview); Bacillus licheniformis [Chen 2017]
- physiological function (gene wecC is important for survival of Yersinia pestis in murine macrophages); Yersinia pestis [Klein 2012]
- physiological function (specific knockout mutation in the UDP-D-Nacetylmannosamine dehydrogenase gene, wbpA, results in strains that no longer produce B-band lipopolysaccharide); Pseudomonas aeruginosa [Burrows 2000]
- physiological function (the enzyme is involved in synthesis of enterobacterial common antigen. The swarming and swimming abilities mediated by the wecC and fliF genes appears to be essential for penetration activity of Edwardsiella tarda through Caco-2 cell monolayers); Edwardsiella tarda [Suezawa 2016]

Source tissue:
- pathogen cell culture in human Caco-2 cell monolyers; Edwardsiella tarda [Suezawa 2016]

Variants:
- gene is not able to complement a defect in the Escherichia coli homologue wecC; Pseudomonas aeruginosa [Burrows 2000]

Subunits:
- dimer (2 * 50000, SDS-PAGE); Escherichia coli [Kawamura 1982]
- dimer (monomers aggregate to dimeric form with major interactions from oligomerization domain residues); Pyrococcus horikoshii [Pampa 2014]
- dimer 2 * 46100, calculated; Pyrococcus horikoshii [Lokanath 2007]
- tetramer (4 * 50000, SDS-PAGE, 4 * 51400, calculated, including His-tag); Methanococcus maripaludis [Namboori 2008]

Molecular weight:
- 100000 Da (gel filtration); Escherichia coli [Kawamura 1982]
- 200000 Da (gel filtration); Methanococcus maripaludis [Namboori 2008]
- 46100 2 * 46100, calculated; Pyrococcus horikoshii [Lokanath 2007]
- 50000 Da (2 * 50000, SDS-PAGE); Escherichia coli [Kawamura 1982]
- 50000 Da (4 * 50000, SDS-PAGE, 4 * 51400, calculated, including His-tag); Methanococcus maripaludis [Namboori 2008]
- 51400 Da (4 * 50000, SDS-PAGE, 4 * 51400, calculated, including His-tag); Methanococcus maripaludis [Namboori 2008]
- 92000 gel filtration; Pyrococcus horikoshii [Lokanath 2007]

pH optimum:
- 9.5-10; Escherichia coli [Kawamura 1982]

Temperature optimum:
- 37 °C (assay at); Escherichia coli [Kawamura 1982]

Storage:
- -18°C, 20 mM Tris-HCl, pH 7.9, 3 M KC1, 2 mM 2-mercaptoethanol, and 10% glycerol, storage without loss of activity for 2 weeks, presence of bovine serum albumin stabilizes; Escherichia coli [Kawamura 1982]

Crystal structure:
- crystal structure of the enzyme bound to the product UDP-N-acetyl-alpha-D-mannosaminuronate by X-ray diffraction to resolution of 1.55 A. Crystal structures reveal a tight dimeric polymer chains with product-bound in all the structures. The catalytic residues Cys258 and Lys204 are conserved. The Cys258 acts as catalytic nucleophile and Lys204 as acid/base catalyst. The product directly interacts with residues Arg211, Thr249, Arg244, Gly255, Arg289, Lys319 and Arg398. The SeMet-substituted enzyme is crystallized using microbatch sitting method under reservoir solution condition 10% (w/v) PEG 8000, 8% (v/v) ethylene glycol and 0.1 M HEPES, pH 7.5; Pyrococcus horikoshii [Pampa 2014]
- to 1.8 A resolution, space group P21; Pyrococcus horikoshii [Lokanath 2007]

Cloning:
- expression in Escherichia coli; Methanococcus maripaludis, Pyrococcus horikoshii [Namboori 2008, Lokanath 2007]
- gene wbpA_2, genetic location at 2902611-2903891, DNA and amino acid sequence determination and analysis; Bacillus licheniformis [Chen 2017]
- gene wecC, genotyping; Edwardsiella tarda [Suezawa 2016]

Application:
- diagnostics (the wecC gene may represent a useful method for detecting the human type of Edwardsiella tarda, which may have the ability to cause human infection); Edwardsiella tarda [Suezawa 2016]

Enzyme: EC 1.1.1.336: UDP-N-acetyl-D-mannosamine dehydrogenase.
Synonyms: MMP0706, UDP-D-ManNAcDH, UDP-ManNAc 6-dehydrogenase, WbpA, wbpA2, wbpA_2, wecC
BRENDA pathways: metabolism of amino sugars and derivatives
KEGG pathways: Amino sugar and nucleotide sugar metabolism
MetaCyc pathways: UDP-N-acetyl-alpha-D-mannosaminouronate biosynthesis
Protein:
- Escherichia coli, Pyrococcus horikoshii, Pyrococcus horikoshii OT-3, Bacillus licheniformis, Bacillus licheniformis CGMCC 2876 [Kawamura 1982, Pampa 2014, Chen 2017]
- 22 strains of Edwardsiella tarda, including 10 human isolates and 12 diseased fish isolates; Edwardsiella tarda [Suezawa 2016]
- PH1618 (O59284) (putative); Pyrococcus horikoshii, Pyrococcus horikoshii OT-3 [Lokanath 2007]
- wbpA (G3XD94); Pseudomonas aeruginosa [Burrows 2000]
- wecC (Q6LZC3); Methanococcus maripaludis [Namboori 2008]
- wecC (Q8ZAE4); Yersinia pestis [Klein 2012]
Names used:
- MMP0706; Methanococcus maripaludis [Namboori 2008]
- UDP-D-ManNAcDH; Pyrococcus horikoshii [Pampa 2014]
- WbpA; Pseudomonas aeruginosa [Burrows 2000]
- wbpA2; Bacillus licheniformis [Chen 2017]
- wbpA_2; Bacillus licheniformis [Chen 2017]
- wecC; Methanococcus maripaludis, Yersinia pestis, Edwardsiella tarda [Namboori 2008, Klein 2012, Suezawa 2016]

References:
[Namboori 2008] Namboori, S.C.; Graham, D.E. Acetamido sugar biosynthesis in the Euryarchaea (2008), J. Bacteriol., 190, 2987-2996.
[Lokanath 2007] Lokanath, N.K.; Pampa, K.J.; Kamiya, T.; Kunishima, N. Purification, crystallization and preliminary X-ray diffraction studies of a putative UDP-N-acetyl-D-mannosamine dehydrogenase from Pyrococcus horikoshii OT3 (2007), Acta Crystallogr. Sect. F, 63, 412-414.
[Burrows 2000] Burrows, L.L.; Pigeon, K.E.; Lam, J.S. Pseudomonas aeruginosa B-band lipopolysaccharide genes wbpA and wbpI and their Escherichia coli homologues wecC and wecB are not functionally interchangeable (2000), FEMS Microbiol. Lett., 189, 135-141.
[Klein 2012] Klein, K.A.; Fukuto, H.S.; Pelletier, M.; Romanov, G.; Grabenstein, J.P.; Palmer, L.E.; Ernst, R.; Bliska, J.B. A transposon site hybridization screen identifies galU and wecBC as important for survival of Yersinia pestis in murine macrophages (2012), J. Bacteriol., 194, 653-662.
[Kawamura 1982] Kawamura, T.; Ishimoto, N.; Ito, E. UDP-N-acetyl-D-mannosamine dehydrogenase from Escherichia coli (1982), Methods Enzymol., 83, 519-522.
[Pampa 2014] Pampa, K.J.; Lokanath, N.K.; Girish, T.U.; Kunishima, N.; Rai, V.R. Crystal structure of product-bound complex of UDP-N-acetyl-D-mannosamine dehydrogenase from Pyrococcus horikoshii OT3 (2014), Biochem. Biophys. Res. Commun., 453, 662-667.
[Chen 2017] Chen, Z.; Liu, P.; Li, Z.; Yu, W.; Wang, Z.; Yao, H.; Wang, Y.; Li, Q.; Deng, X.; He, N. Identification of key genes involved in polysaccharide bioflocculant synthesis in Bacillus licheniformis (2017), Biotechnol. Bioeng., 114, 645-655 .
[Suezawa 2016] Suezawa, C.; Yasuda, M.; Negayama, K.; Kameyama, T.; Hirauchi, M.; Nakai, T.; Okuda, J. Identification of genes associated with the penetration activity of the human type of Edwardsiella tarda EdwGII through human colon epithelial cell monolayers (2016), Microb. Pathog., 95, 148-156 .